Caption: Schematic representation of two-sample Mendelian randomization analysis (2SMR) using Bonder microbiome and Dubois celiac disease (CeD) genome-wide association study (GWAS) as exposure and outcome datasets, respectively. (a) Flowchart of the step-by-step analysis: after preparing exposure data (Step 1), outcome data is extracted (Step 2), both datasets are harmonized (Step 3), and 2SMR analysis is performed (Step 4); finally, significant hits are selected based on their false discovery rate (FDR) (Step 5); (b) Diagram, representing the number of single nucleotide polymorphisms (SNPs) selected in each category (taxa, pathway, gene ontology (GO)) after performing each step of the analysis.
Paper: A Two-Sample Mendelian Randomization Analysis Investigates Associations Between Gut Microbiota and Celiac Disease. Iraia García-Santisteban, et al. Nutrients. 2020 May;12(5):1420. PMC7284592, F1
Pathway figure: Two-sample Mendelian randomization analysis (2SMR) using Bonder microbiome and Dubois celiac disease (CeD) genome-wide association study (GWAS) as exposure and outcome datasets, respectively
